Result of newborn mouse lens epithelial cell
Identification of active signaling pathways by integrating gene expression and protein interaction data. Md Humayun Kabir, et al. BMC Syst Biol. 2018;12(Suppl 9):120. PMC6311899, Fig. 3

The result of newborn mouse lens epithelial cell. The red color indicates the known pathways. The details of FGFR1 pathway is shown in the figure

Possible Homo sapiens genes, matched automatically to the figure's text: FGFR1, RAF1, MTOR, CHUK, SRC, PRKACA, STK3, NLK, PTK2, SGK1, RFX3, E2F8, ZIC2, RELB, TAL1, SOX2, GLI2, RFX2, MLXIP, GLI3, ZHX2, ETV4, MYB, TCF7, HIF3A, LEF1, NOTCH2, FZD1, LRP6, NOTCH3, KREMEN1, LGR5, PLXNB1, SDC1, S1PR3, CACNA1C, OCLN, ADCY1, CSPG4, TACR1, FZD8, FZD2, FZD3, LRP2, FZD4, FZD5, NOTCH4, FZD7, NEO1, INSR, FGFR2, PDGFRA, EFNB2, LRP1, F2R, CDH2, ITGB1, LRP5, ITGA4, PLXNA2, BMPR1A, TGFBR1, PTPRB, GPC1, SDC2, CDH6, RHBDL2, RYK, PTPRM, GPC5, CELSR1, LAMP1, APCDD1, PAX6, CREB3L1, NR3C2
